MNXR194165: reaction in the MetaNetX namespace

Reaction: 2 Fe(II)-[cytochrome b5] + an N-acylsphing-4-enine + O2 = 2 Fe(III)-[cytochrome b5] + an N-acyl-sphinga-4E,14Z-dienine + 2 H2O
Not balanced or not checked.
Compounds:
- Fe(II)-[cytochrome b5] (MNXM1090125; rheaG:10438)
- an N-acylsphing-4-enine (MNXM1364138; chebi:52639), C19H36NO3*, charge 0, SMILES [*]C(=O)N[C@@H](CO)[C@H](O)/C=C/CCCCCCCCCCCCC
- O2 (MNXM735438; chebi:15379), O2, charge 0, SMILES O=O
- Fe(III)-[cytochrome b5] (MNXM1090126; rheaG:10439)
- an N-acyl-sphinga-4E,14Z-dienine (MNXM742305; chebi:139573), C19H34NO3*, charge 0, SMILES [*]C(=O)N[C@@H](CO)[C@H](O)/C=C/CCCCCCCC/C=C\CCC
- H2O (WATER; mnx:WATER), H2O, charge 0, SMILES [H]O[H]

The same reaction in each source database:
- Rhea 63928: an N-acylsphing-4-enine + 2 Fe(II)-[cytochrome b5] + O2 + 2 H(+) = an N-acyl-sphinga-4E,14Z-dienine + 2 Fe(III)-[cytochrome b5] + 2 H2O
